4-(5-benzo(1,3)dioxol-5-yl-4-pyridin-2-yl-1H-imidazol-2-yl)benzamide (part 111 of 119)
Homo sapiens, Comparative Toxicogenomics Database, MeSH C459179

- [NOG protein co-treated with Valproic Acid co-treated with dorsomorphin co-treated with 4-(5-benzo(1,3)dioxol-5-yl-4-pyridin-2-yl-1H-imidazol-2-yl)benzamide] results in increased expression of PLAC9 mRNA (PMID 27188386)
- [NOG protein co-treated with Valproic Acid co-treated with dorsomorphin co-treated with 4-(5-benzo(1,3)dioxol-5-yl-4-pyridin-2-yl-1H-imidazol-2-yl)benzamide] results in increased expression of PLAT mRNA (PMID 27188386)
- [NOG protein co-treated with Valproic Acid co-treated with dorsomorphin co-treated with 4-(5-benzo(1,3)dioxol-5-yl-4-pyridin-2-yl-1H-imidazol-2-yl)benzamide] results in increased expression of PLCE1 mRNA (PMID 27188386)
- [NOG protein co-treated with Valproic Acid co-treated with dorsomorphin co-treated with 4-(5-benzo(1,3)dioxol-5-yl-4-pyridin-2-yl-1H-imidazol-2-yl)benzamide] results in increased expression of PLCG2 mRNA (PMID 27188386)
- [NOG protein co-treated with Valproic Acid co-treated with dorsomorphin co-treated with 4-(5-benzo(1,3)dioxol-5-yl-4-pyridin-2-yl-1H-imidazol-2-yl)benzamide] results in increased expression of PLD1 mRNA (PMID 27188386)
- [NOG protein co-treated with Valproic Acid co-treated with dorsomorphin co-treated with 4-(5-benzo(1,3)dioxol-5-yl-4-pyridin-2-yl-1H-imidazol-2-yl)benzamide] results in increased expression of PLEKHA2 mRNA (PMID 27188386)
- [NOG protein co-treated with Valproic Acid co-treated with dorsomorphin co-treated with 4-(5-benzo(1,3)dioxol-5-yl-4-pyridin-2-yl-1H-imidazol-2-yl)benzamide] results in increased expression of PLEKHF2 mRNA (PMID 27188386)
- [NOG protein co-treated with Valproic Acid co-treated with dorsomorphin co-treated with 4-(5-benzo(1,3)dioxol-5-yl-4-pyridin-2-yl-1H-imidazol-2-yl)benzamide] results in increased expression of PLEKHG6 mRNA (PMID 27188386)
- [NOG protein co-treated with Valproic Acid co-treated with dorsomorphin co-treated with 4-(5-benzo(1,3)dioxol-5-yl-4-pyridin-2-yl-1H-imidazol-2-yl)benzamide] results in increased expression of PLEKHH2 mRNA (PMID 27188386)
- [NOG protein co-treated with Valproic Acid co-treated with dorsomorphin co-treated with 4-(5-benzo(1,3)dioxol-5-yl-4-pyridin-2-yl-1H-imidazol-2-yl)benzamide] results in increased expression of PLK2 mRNA (PMID 27188386)
- [NOG protein co-treated with Valproic Acid co-treated with dorsomorphin co-treated with 4-(5-benzo(1,3)dioxol-5-yl-4-pyridin-2-yl-1H-imidazol-2-yl)benzamide] results in increased expression of PLOD2 mRNA (PMID 27188386)
- [NOG protein co-treated with Valproic Acid co-treated with dorsomorphin co-treated with 4-(5-benzo(1,3)dioxol-5-yl-4-pyridin-2-yl-1H-imidazol-2-yl)benzamide] results in increased expression of PLP2 mRNA (PMID 27188386)
- [NOG protein co-treated with Valproic Acid co-treated with dorsomorphin co-treated with 4-(5-benzo(1,3)dioxol-5-yl-4-pyridin-2-yl-1H-imidazol-2-yl)benzamide] results in increased expression of PLPP2 mRNA (PMID 27188386)
- [NOG protein co-treated with Valproic Acid co-treated with dorsomorphin co-treated with 4-(5-benzo(1,3)dioxol-5-yl-4-pyridin-2-yl-1H-imidazol-2-yl)benzamide] results in increased expression of PLS1 mRNA (PMID 27188386)
- [NOG protein co-treated with Valproic Acid co-treated with dorsomorphin co-treated with 4-(5-benzo(1,3)dioxol-5-yl-4-pyridin-2-yl-1H-imidazol-2-yl)benzamide] results in increased expression of PLSCR1 mRNA (PMID 27188386)
- [NOG protein co-treated with Valproic Acid co-treated with dorsomorphin co-treated with 4-(5-benzo(1,3)dioxol-5-yl-4-pyridin-2-yl-1H-imidazol-2-yl)benzamide] results in increased expression of PLSCR4 mRNA (PMID 27188386)
- [NOG protein co-treated with Valproic Acid co-treated with dorsomorphin co-treated with 4-(5-benzo(1,3)dioxol-5-yl-4-pyridin-2-yl-1H-imidazol-2-yl)benzamide] results in increased expression of PLXDC1 mRNA (PMID 27188386)
- [NOG protein co-treated with Valproic Acid co-treated with dorsomorphin co-treated with 4-(5-benzo(1,3)dioxol-5-yl-4-pyridin-2-yl-1H-imidazol-2-yl)benzamide] results in increased expression of PLXNA2 mRNA (PMID 27188386)
- [NOG protein co-treated with Valproic Acid co-treated with dorsomorphin co-treated with 4-(5-benzo(1,3)dioxol-5-yl-4-pyridin-2-yl-1H-imidazol-2-yl)benzamide] results in increased expression of PLXND1 mRNA (PMID 27188386)
- [NOG protein co-treated with Valproic Acid co-treated with dorsomorphin co-treated with 4-(5-benzo(1,3)dioxol-5-yl-4-pyridin-2-yl-1H-imidazol-2-yl)benzamide] results in increased expression of PMP22 mRNA (PMID 27188386)
- [NOG protein co-treated with Valproic Acid co-treated with dorsomorphin co-treated with 4-(5-benzo(1,3)dioxol-5-yl-4-pyridin-2-yl-1H-imidazol-2-yl)benzamide] results in increased expression of PMP2 mRNA (PMID 27188386)
- [NOG protein co-treated with Valproic Acid co-treated with dorsomorphin co-treated with 4-(5-benzo(1,3)dioxol-5-yl-4-pyridin-2-yl-1H-imidazol-2-yl)benzamide] results in increased expression of PNLIPRP2 mRNA (PMID 27188386)
- [NOG protein co-treated with Valproic Acid co-treated with dorsomorphin co-treated with 4-(5-benzo(1,3)dioxol-5-yl-4-pyridin-2-yl-1H-imidazol-2-yl)benzamide] results in increased expression of PNPLA3 mRNA (PMID 27188386)
- [NOG protein co-treated with Valproic Acid co-treated with dorsomorphin co-treated with 4-(5-benzo(1,3)dioxol-5-yl-4-pyridin-2-yl-1H-imidazol-2-yl)benzamide] results in increased expression of PNP mRNA (PMID 27188386)
- [NOG protein co-treated with Valproic Acid co-treated with dorsomorphin co-treated with 4-(5-benzo(1,3)dioxol-5-yl-4-pyridin-2-yl-1H-imidazol-2-yl)benzamide] results in increased expression of PNPO mRNA (PMID 27188386)
- [NOG protein co-treated with Valproic Acid co-treated with dorsomorphin co-treated with 4-(5-benzo(1,3)dioxol-5-yl-4-pyridin-2-yl-1H-imidazol-2-yl)benzamide] results in increased expression of PODXL mRNA (PMID 27188386)
- [NOG protein co-treated with Valproic Acid co-treated with dorsomorphin co-treated with 4-(5-benzo(1,3)dioxol-5-yl-4-pyridin-2-yl-1H-imidazol-2-yl)benzamide] results in increased expression of POF1B mRNA (PMID 27188386)
- [NOG protein co-treated with Valproic Acid co-treated with dorsomorphin co-treated with 4-(5-benzo(1,3)dioxol-5-yl-4-pyridin-2-yl-1H-imidazol-2-yl)benzamide] results in increased expression of POLD3 mRNA (PMID 27188386)
- [NOG protein co-treated with Valproic Acid co-treated with dorsomorphin co-treated with 4-(5-benzo(1,3)dioxol-5-yl-4-pyridin-2-yl-1H-imidazol-2-yl)benzamide] results in increased expression of POLQ mRNA (PMID 27188386)
- [NOG protein co-treated with Valproic Acid co-treated with dorsomorphin co-treated with 4-(5-benzo(1,3)dioxol-5-yl-4-pyridin-2-yl-1H-imidazol-2-yl)benzamide] results in increased expression of POLR3G mRNA (PMID 27188386)
- [NOG protein co-treated with Valproic Acid co-treated with dorsomorphin co-treated with 4-(5-benzo(1,3)dioxol-5-yl-4-pyridin-2-yl-1H-imidazol-2-yl)benzamide] results in increased expression of POMT2 mRNA (PMID 27188386)
- [NOG protein co-treated with Valproic Acid co-treated with dorsomorphin co-treated with 4-(5-benzo(1,3)dioxol-5-yl-4-pyridin-2-yl-1H-imidazol-2-yl)benzamide] results in increased expression of POSTN mRNA (PMID 27188386)
- [NOG protein co-treated with Valproic Acid co-treated with dorsomorphin co-treated with 4-(5-benzo(1,3)dioxol-5-yl-4-pyridin-2-yl-1H-imidazol-2-yl)benzamide] results in increased expression of PPA1 mRNA (PMID 27188386)
- [NOG protein co-treated with Valproic Acid co-treated with dorsomorphin co-treated with 4-(5-benzo(1,3)dioxol-5-yl-4-pyridin-2-yl-1H-imidazol-2-yl)benzamide] results in increased expression of PPARA mRNA (PMID 27188386)
- [NOG protein co-treated with Valproic Acid co-treated with dorsomorphin co-treated with 4-(5-benzo(1,3)dioxol-5-yl-4-pyridin-2-yl-1H-imidazol-2-yl)benzamide] results in increased expression of PPARGC1A mRNA (PMID 27188386)
- [NOG protein co-treated with Valproic Acid co-treated with dorsomorphin co-treated with 4-(5-benzo(1,3)dioxol-5-yl-4-pyridin-2-yl-1H-imidazol-2-yl)benzamide] results in increased expression of PPARGC1B mRNA (PMID 27188386)
- [NOG protein co-treated with Valproic Acid co-treated with dorsomorphin co-treated with 4-(5-benzo(1,3)dioxol-5-yl-4-pyridin-2-yl-1H-imidazol-2-yl)benzamide] results in increased expression of PPARG mRNA (PMID 27188386)
- [NOG protein co-treated with Valproic Acid co-treated with dorsomorphin co-treated with 4-(5-benzo(1,3)dioxol-5-yl-4-pyridin-2-yl-1H-imidazol-2-yl)benzamide] results in increased expression of PPIB mRNA (PMID 27188386)
- [NOG protein co-treated with Valproic Acid co-treated with dorsomorphin co-treated with 4-(5-benzo(1,3)dioxol-5-yl-4-pyridin-2-yl-1H-imidazol-2-yl)benzamide] results in increased expression of PPIC mRNA (PMID 27188386)
- [NOG protein co-treated with Valproic Acid co-treated with dorsomorphin co-treated with 4-(5-benzo(1,3)dioxol-5-yl-4-pyridin-2-yl-1H-imidazol-2-yl)benzamide] results in increased expression of PPIF mRNA (PMID 27188386)
- [NOG protein co-treated with Valproic Acid co-treated with dorsomorphin co-treated with 4-(5-benzo(1,3)dioxol-5-yl-4-pyridin-2-yl-1H-imidazol-2-yl)benzamide] results in increased expression of PPL mRNA (PMID 27188386)
- [NOG protein co-treated with Valproic Acid co-treated with dorsomorphin co-treated with 4-(5-benzo(1,3)dioxol-5-yl-4-pyridin-2-yl-1H-imidazol-2-yl)benzamide] results in increased expression of PPM1H mRNA (PMID 27188386)
- [NOG protein co-treated with Valproic Acid co-treated with dorsomorphin co-treated with 4-(5-benzo(1,3)dioxol-5-yl-4-pyridin-2-yl-1H-imidazol-2-yl)benzamide] results in increased expression of PPM1J mRNA (PMID 27188386)
- [NOG protein co-treated with Valproic Acid co-treated with dorsomorphin co-treated with 4-(5-benzo(1,3)dioxol-5-yl-4-pyridin-2-yl-1H-imidazol-2-yl)benzamide] results in increased expression of PPM1K mRNA (PMID 27188386)
- [NOG protein co-treated with Valproic Acid co-treated with dorsomorphin co-treated with 4-(5-benzo(1,3)dioxol-5-yl-4-pyridin-2-yl-1H-imidazol-2-yl)benzamide] results in increased expression of PPM1L mRNA (PMID 27188386)
- [NOG protein co-treated with Valproic Acid co-treated with dorsomorphin co-treated with 4-(5-benzo(1,3)dioxol-5-yl-4-pyridin-2-yl-1H-imidazol-2-yl)benzamide] results in increased expression of PPP1R13L mRNA (PMID 27188386)
- [NOG protein co-treated with Valproic Acid co-treated with dorsomorphin co-treated with 4-(5-benzo(1,3)dioxol-5-yl-4-pyridin-2-yl-1H-imidazol-2-yl)benzamide] results in increased expression of PPP1R14A mRNA (PMID 27188386)
- [NOG protein co-treated with Valproic Acid co-treated with dorsomorphin co-treated with 4-(5-benzo(1,3)dioxol-5-yl-4-pyridin-2-yl-1H-imidazol-2-yl)benzamide] results in increased expression of PPP1R14C mRNA (PMID 27188386)
- [NOG protein co-treated with Valproic Acid co-treated with dorsomorphin co-treated with 4-(5-benzo(1,3)dioxol-5-yl-4-pyridin-2-yl-1H-imidazol-2-yl)benzamide] results in increased expression of PPP1R1A mRNA (PMID 27188386)
- [NOG protein co-treated with Valproic Acid co-treated with dorsomorphin co-treated with 4-(5-benzo(1,3)dioxol-5-yl-4-pyridin-2-yl-1H-imidazol-2-yl)benzamide] results in increased expression of PPP1R2 mRNA (PMID 27188386)
- [NOG protein co-treated with Valproic Acid co-treated with dorsomorphin co-treated with 4-(5-benzo(1,3)dioxol-5-yl-4-pyridin-2-yl-1H-imidazol-2-yl)benzamide] results in increased expression of PPP1R3B mRNA (PMID 27188386)
- [NOG protein co-treated with Valproic Acid co-treated with dorsomorphin co-treated with 4-(5-benzo(1,3)dioxol-5-yl-4-pyridin-2-yl-1H-imidazol-2-yl)benzamide] results in increased expression of PPP1R3D mRNA (PMID 27188386)
- [NOG protein co-treated with Valproic Acid co-treated with dorsomorphin co-treated with 4-(5-benzo(1,3)dioxol-5-yl-4-pyridin-2-yl-1H-imidazol-2-yl)benzamide] results in increased expression of PPP2R1B mRNA (PMID 27188386)
- [NOG protein co-treated with Valproic Acid co-treated with dorsomorphin co-treated with 4-(5-benzo(1,3)dioxol-5-yl-4-pyridin-2-yl-1H-imidazol-2-yl)benzamide] results in increased expression of PPP2R2C mRNA (PMID 27188386)
- [NOG protein co-treated with Valproic Acid co-treated with dorsomorphin co-treated with 4-(5-benzo(1,3)dioxol-5-yl-4-pyridin-2-yl-1H-imidazol-2-yl)benzamide] results in increased expression of PPP2R5A mRNA (PMID 27188386)
- [NOG protein co-treated with Valproic Acid co-treated with dorsomorphin co-treated with 4-(5-benzo(1,3)dioxol-5-yl-4-pyridin-2-yl-1H-imidazol-2-yl)benzamide] results in increased expression of PPP3CC mRNA (PMID 27188386)
- [NOG protein co-treated with Valproic Acid co-treated with dorsomorphin co-treated with 4-(5-benzo(1,3)dioxol-5-yl-4-pyridin-2-yl-1H-imidazol-2-yl)benzamide] results in increased expression of PPP4R4 mRNA (PMID 27188386)
- [NOG protein co-treated with Valproic Acid co-treated with dorsomorphin co-treated with 4-(5-benzo(1,3)dioxol-5-yl-4-pyridin-2-yl-1H-imidazol-2-yl)benzamide] results in increased expression of PRADC1 mRNA (PMID 27188386)
- [NOG protein co-treated with Valproic Acid co-treated with dorsomorphin co-treated with 4-(5-benzo(1,3)dioxol-5-yl-4-pyridin-2-yl-1H-imidazol-2-yl)benzamide] results in increased expression of PRAG1 mRNA (PMID 27188386)
- [NOG protein co-treated with Valproic Acid co-treated with dorsomorphin co-treated with 4-(5-benzo(1,3)dioxol-5-yl-4-pyridin-2-yl-1H-imidazol-2-yl)benzamide] results in increased expression of PRDM1 mRNA (PMID 27188386)
- [NOG protein co-treated with Valproic Acid co-treated with dorsomorphin co-treated with 4-(5-benzo(1,3)dioxol-5-yl-4-pyridin-2-yl-1H-imidazol-2-yl)benzamide] results in increased expression of PRKAA2 mRNA (PMID 27188386)
- [NOG protein co-treated with Valproic Acid co-treated with dorsomorphin co-treated with 4-(5-benzo(1,3)dioxol-5-yl-4-pyridin-2-yl-1H-imidazol-2-yl)benzamide] results in increased expression of PRKAR2A mRNA (PMID 27188386)
- [NOG protein co-treated with Valproic Acid co-treated with dorsomorphin co-treated with 4-(5-benzo(1,3)dioxol-5-yl-4-pyridin-2-yl-1H-imidazol-2-yl)benzamide] results in increased expression of PRKCA mRNA (PMID 27188386)
- [NOG protein co-treated with Valproic Acid co-treated with dorsomorphin co-treated with 4-(5-benzo(1,3)dioxol-5-yl-4-pyridin-2-yl-1H-imidazol-2-yl)benzamide] results in increased expression of PRKCB mRNA (PMID 27188386)
- [NOG protein co-treated with Valproic Acid co-treated with dorsomorphin co-treated with 4-(5-benzo(1,3)dioxol-5-yl-4-pyridin-2-yl-1H-imidazol-2-yl)benzamide] results in increased expression of PRKCE mRNA (PMID 27188386)
- [NOG protein co-treated with Valproic Acid co-treated with dorsomorphin co-treated with 4-(5-benzo(1,3)dioxol-5-yl-4-pyridin-2-yl-1H-imidazol-2-yl)benzamide] results in increased expression of PRKCH mRNA (PMID 27188386)
- [NOG protein co-treated with Valproic Acid co-treated with dorsomorphin co-treated with 4-(5-benzo(1,3)dioxol-5-yl-4-pyridin-2-yl-1H-imidazol-2-yl)benzamide] results in increased expression of PRKXP1 mRNA (PMID 27188386)
- [NOG protein co-treated with Valproic Acid co-treated with dorsomorphin co-treated with 4-(5-benzo(1,3)dioxol-5-yl-4-pyridin-2-yl-1H-imidazol-2-yl)benzamide] results in increased expression of PRNP mRNA (PMID 27188386)
- [NOG protein co-treated with Valproic Acid co-treated with dorsomorphin co-treated with 4-(5-benzo(1,3)dioxol-5-yl-4-pyridin-2-yl-1H-imidazol-2-yl)benzamide] results in increased expression of PROC mRNA (PMID 27188386)
- [NOG protein co-treated with Valproic Acid co-treated with dorsomorphin co-treated with 4-(5-benzo(1,3)dioxol-5-yl-4-pyridin-2-yl-1H-imidazol-2-yl)benzamide] results in increased expression of PROCR mRNA (PMID 27188386)
- [NOG protein co-treated with Valproic Acid co-treated with dorsomorphin co-treated with 4-(5-benzo(1,3)dioxol-5-yl-4-pyridin-2-yl-1H-imidazol-2-yl)benzamide] results in increased expression of PROS1 mRNA (PMID 27188386)
- [NOG protein co-treated with Valproic Acid co-treated with dorsomorphin co-treated with 4-(5-benzo(1,3)dioxol-5-yl-4-pyridin-2-yl-1H-imidazol-2-yl)benzamide] results in increased expression of PROSER2 mRNA (PMID 27188386)
- [NOG protein co-treated with Valproic Acid co-treated with dorsomorphin co-treated with 4-(5-benzo(1,3)dioxol-5-yl-4-pyridin-2-yl-1H-imidazol-2-yl)benzamide] results in increased expression of PROX1 mRNA (PMID 27188386)
- [NOG protein co-treated with Valproic Acid co-treated with dorsomorphin co-treated with 4-(5-benzo(1,3)dioxol-5-yl-4-pyridin-2-yl-1H-imidazol-2-yl)benzamide] results in increased expression of PRR15 mRNA (PMID 27188386)
- [NOG protein co-treated with Valproic Acid co-treated with dorsomorphin co-treated with 4-(5-benzo(1,3)dioxol-5-yl-4-pyridin-2-yl-1H-imidazol-2-yl)benzamide] results in increased expression of PRRG1 mRNA (PMID 27188386)
- [NOG protein co-treated with Valproic Acid co-treated with dorsomorphin co-treated with 4-(5-benzo(1,3)dioxol-5-yl-4-pyridin-2-yl-1H-imidazol-2-yl)benzamide] results in increased expression of PRRG4 mRNA (PMID 27188386)
- [NOG protein co-treated with Valproic Acid co-treated with dorsomorphin co-treated with 4-(5-benzo(1,3)dioxol-5-yl-4-pyridin-2-yl-1H-imidazol-2-yl)benzamide] results in increased expression of PRSS12 mRNA (PMID 27188386)
- [NOG protein co-treated with Valproic Acid co-treated with dorsomorphin co-treated with 4-(5-benzo(1,3)dioxol-5-yl-4-pyridin-2-yl-1H-imidazol-2-yl)benzamide] results in increased expression of PRSS16 mRNA (PMID 27188386)
- [NOG protein co-treated with Valproic Acid co-treated with dorsomorphin co-treated with 4-(5-benzo(1,3)dioxol-5-yl-4-pyridin-2-yl-1H-imidazol-2-yl)benzamide] results in increased expression of PRSS35 mRNA (PMID 27188386)
- [NOG protein co-treated with Valproic Acid co-treated with dorsomorphin co-treated with 4-(5-benzo(1,3)dioxol-5-yl-4-pyridin-2-yl-1H-imidazol-2-yl)benzamide] results in increased expression of PRSS8 mRNA (PMID 27188386)
- [NOG protein co-treated with Valproic Acid co-treated with dorsomorphin co-treated with 4-(5-benzo(1,3)dioxol-5-yl-4-pyridin-2-yl-1H-imidazol-2-yl)benzamide] results in increased expression of PRXL2C mRNA (PMID 27188386)
- [NOG protein co-treated with Valproic Acid co-treated with dorsomorphin co-treated with 4-(5-benzo(1,3)dioxol-5-yl-4-pyridin-2-yl-1H-imidazol-2-yl)benzamide] results in increased expression of PSMB10 mRNA (PMID 27188386)
- [NOG protein co-treated with Valproic Acid co-treated with dorsomorphin co-treated with 4-(5-benzo(1,3)dioxol-5-yl-4-pyridin-2-yl-1H-imidazol-2-yl)benzamide] results in increased expression of PSMB7 mRNA (PMID 27188386)
- [NOG protein co-treated with Valproic Acid co-treated with dorsomorphin co-treated with 4-(5-benzo(1,3)dioxol-5-yl-4-pyridin-2-yl-1H-imidazol-2-yl)benzamide] results in increased expression of PSME3 mRNA (PMID 27188386)
- [NOG protein co-treated with Valproic Acid co-treated with dorsomorphin co-treated with 4-(5-benzo(1,3)dioxol-5-yl-4-pyridin-2-yl-1H-imidazol-2-yl)benzamide] results in increased expression of PSMG1 mRNA (PMID 27188386)
- [NOG protein co-treated with Valproic Acid co-treated with dorsomorphin co-treated with 4-(5-benzo(1,3)dioxol-5-yl-4-pyridin-2-yl-1H-imidazol-2-yl)benzamide] results in increased expression of PSPC1 mRNA (PMID 27188386)
- [NOG protein co-treated with Valproic Acid co-treated with dorsomorphin co-treated with 4-(5-benzo(1,3)dioxol-5-yl-4-pyridin-2-yl-1H-imidazol-2-yl)benzamide] results in increased expression of PSTPIP2 mRNA (PMID 27188386)
- [NOG protein co-treated with Valproic Acid co-treated with dorsomorphin co-treated with 4-(5-benzo(1,3)dioxol-5-yl-4-pyridin-2-yl-1H-imidazol-2-yl)benzamide] results in increased expression of PTEN mRNA (PMID 27188386)
- [NOG protein co-treated with Valproic Acid co-treated with dorsomorphin co-treated with 4-(5-benzo(1,3)dioxol-5-yl-4-pyridin-2-yl-1H-imidazol-2-yl)benzamide] results in increased expression of PTGER3 mRNA (PMID 27188386)
- [NOG protein co-treated with Valproic Acid co-treated with dorsomorphin co-treated with 4-(5-benzo(1,3)dioxol-5-yl-4-pyridin-2-yl-1H-imidazol-2-yl)benzamide] results in increased expression of PTGER4 mRNA (PMID 27188386)
- [NOG protein co-treated with Valproic Acid co-treated with dorsomorphin co-treated with 4-(5-benzo(1,3)dioxol-5-yl-4-pyridin-2-yl-1H-imidazol-2-yl)benzamide] results in increased expression of PTGFRN mRNA (PMID 27188386)
- [NOG protein co-treated with Valproic Acid co-treated with dorsomorphin co-treated with 4-(5-benzo(1,3)dioxol-5-yl-4-pyridin-2-yl-1H-imidazol-2-yl)benzamide] results in increased expression of PTGR1 mRNA (PMID 27188386)
- [NOG protein co-treated with Valproic Acid co-treated with dorsomorphin co-treated with 4-(5-benzo(1,3)dioxol-5-yl-4-pyridin-2-yl-1H-imidazol-2-yl)benzamide] results in increased expression of PTGS2 mRNA (PMID 27188386)
- [NOG protein co-treated with Valproic Acid co-treated with dorsomorphin co-treated with 4-(5-benzo(1,3)dioxol-5-yl-4-pyridin-2-yl-1H-imidazol-2-yl)benzamide] results in increased expression of PTH1R mRNA (PMID 27188386)
- [NOG protein co-treated with Valproic Acid co-treated with dorsomorphin co-treated with 4-(5-benzo(1,3)dioxol-5-yl-4-pyridin-2-yl-1H-imidazol-2-yl)benzamide] results in increased expression of PTN mRNA (PMID 27188386)
- [NOG protein co-treated with Valproic Acid co-treated with dorsomorphin co-treated with 4-(5-benzo(1,3)dioxol-5-yl-4-pyridin-2-yl-1H-imidazol-2-yl)benzamide] results in increased expression of PTPN3 mRNA (PMID 27188386)
- [NOG protein co-treated with Valproic Acid co-treated with dorsomorphin co-treated with 4-(5-benzo(1,3)dioxol-5-yl-4-pyridin-2-yl-1H-imidazol-2-yl)benzamide] results in increased expression of PTPRE mRNA (PMID 27188386)
- [NOG protein co-treated with Valproic Acid co-treated with dorsomorphin co-treated with 4-(5-benzo(1,3)dioxol-5-yl-4-pyridin-2-yl-1H-imidazol-2-yl)benzamide] results in increased expression of PTRH1 mRNA (PMID 27188386)
- [NOG protein co-treated with Valproic Acid co-treated with dorsomorphin co-treated with 4-(5-benzo(1,3)dioxol-5-yl-4-pyridin-2-yl-1H-imidazol-2-yl)benzamide] results in increased expression of PWRN1 mRNA (PMID 27188386)
- [NOG protein co-treated with Valproic Acid co-treated with dorsomorphin co-treated with 4-(5-benzo(1,3)dioxol-5-yl-4-pyridin-2-yl-1H-imidazol-2-yl)benzamide] results in increased expression of PWWP2B mRNA (PMID 27188386)
- [NOG protein co-treated with Valproic Acid co-treated with dorsomorphin co-treated with 4-(5-benzo(1,3)dioxol-5-yl-4-pyridin-2-yl-1H-imidazol-2-yl)benzamide] results in increased expression of PWWP3B mRNA (PMID 27188386)
- [NOG protein co-treated with Valproic Acid co-treated with dorsomorphin co-treated with 4-(5-benzo(1,3)dioxol-5-yl-4-pyridin-2-yl-1H-imidazol-2-yl)benzamide] results in increased expression of PXDC1 mRNA (PMID 27188386)
- [NOG protein co-treated with Valproic Acid co-treated with dorsomorphin co-treated with 4-(5-benzo(1,3)dioxol-5-yl-4-pyridin-2-yl-1H-imidazol-2-yl)benzamide] results in increased expression of PYGL mRNA (PMID 27188386)
- [NOG protein co-treated with Valproic Acid co-treated with dorsomorphin co-treated with 4-(5-benzo(1,3)dioxol-5-yl-4-pyridin-2-yl-1H-imidazol-2-yl)benzamide] results in increased expression of QKI mRNA (PMID 27188386)
- [NOG protein co-treated with Valproic Acid co-treated with dorsomorphin co-treated with 4-(5-benzo(1,3)dioxol-5-yl-4-pyridin-2-yl-1H-imidazol-2-yl)benzamide] results in increased expression of QRFPR mRNA (PMID 27188386)
- [NOG protein co-treated with Valproic Acid co-treated with dorsomorphin co-treated with 4-(5-benzo(1,3)dioxol-5-yl-4-pyridin-2-yl-1H-imidazol-2-yl)benzamide] results in increased expression of RAB11FIP4 mRNA (PMID 27188386)
- [NOG protein co-treated with Valproic Acid co-treated with dorsomorphin co-treated with 4-(5-benzo(1,3)dioxol-5-yl-4-pyridin-2-yl-1H-imidazol-2-yl)benzamide] results in increased expression of RAB11FIP5 mRNA (PMID 27188386)
- [NOG protein co-treated with Valproic Acid co-treated with dorsomorphin co-treated with 4-(5-benzo(1,3)dioxol-5-yl-4-pyridin-2-yl-1H-imidazol-2-yl)benzamide] results in increased expression of RAB15 mRNA (PMID 27188386)
- [NOG protein co-treated with Valproic Acid co-treated with dorsomorphin co-treated with 4-(5-benzo(1,3)dioxol-5-yl-4-pyridin-2-yl-1H-imidazol-2-yl)benzamide] results in increased expression of RAB17 mRNA (PMID 27188386)
- [NOG protein co-treated with Valproic Acid co-treated with dorsomorphin co-treated with 4-(5-benzo(1,3)dioxol-5-yl-4-pyridin-2-yl-1H-imidazol-2-yl)benzamide] results in increased expression of RAB20 mRNA (PMID 27188386)
- [NOG protein co-treated with Valproic Acid co-treated with dorsomorphin co-treated with 4-(5-benzo(1,3)dioxol-5-yl-4-pyridin-2-yl-1H-imidazol-2-yl)benzamide] results in increased expression of RAB25 mRNA (PMID 27188386)
- [NOG protein co-treated with Valproic Acid co-treated with dorsomorphin co-treated with 4-(5-benzo(1,3)dioxol-5-yl-4-pyridin-2-yl-1H-imidazol-2-yl)benzamide] results in increased expression of RAB27A mRNA (PMID 27188386)
- [NOG protein co-treated with Valproic Acid co-treated with dorsomorphin co-treated with 4-(5-benzo(1,3)dioxol-5-yl-4-pyridin-2-yl-1H-imidazol-2-yl)benzamide] results in increased expression of RAB27B mRNA (PMID 27188386)
- [NOG protein co-treated with Valproic Acid co-treated with dorsomorphin co-treated with 4-(5-benzo(1,3)dioxol-5-yl-4-pyridin-2-yl-1H-imidazol-2-yl)benzamide] results in increased expression of RAB29 mRNA (PMID 27188386)
- [NOG protein co-treated with Valproic Acid co-treated with dorsomorphin co-treated with 4-(5-benzo(1,3)dioxol-5-yl-4-pyridin-2-yl-1H-imidazol-2-yl)benzamide] results in increased expression of RAB31 mRNA (PMID 27188386)
- [NOG protein co-treated with Valproic Acid co-treated with dorsomorphin co-treated with 4-(5-benzo(1,3)dioxol-5-yl-4-pyridin-2-yl-1H-imidazol-2-yl)benzamide] results in increased expression of RAB38 mRNA (PMID 27188386)
- [NOG protein co-treated with Valproic Acid co-treated with dorsomorphin co-treated with 4-(5-benzo(1,3)dioxol-5-yl-4-pyridin-2-yl-1H-imidazol-2-yl)benzamide] results in increased expression of RAB3C mRNA (PMID 27188386)
- [NOG protein co-treated with Valproic Acid co-treated with dorsomorphin co-treated with 4-(5-benzo(1,3)dioxol-5-yl-4-pyridin-2-yl-1H-imidazol-2-yl)benzamide] results in increased expression of RAB40B mRNA (PMID 27188386)
- [NOG protein co-treated with Valproic Acid co-treated with dorsomorphin co-treated with 4-(5-benzo(1,3)dioxol-5-yl-4-pyridin-2-yl-1H-imidazol-2-yl)benzamide] results in increased expression of RAB7A mRNA (PMID 27188386)
- [NOG protein co-treated with Valproic Acid co-treated with dorsomorphin co-treated with 4-(5-benzo(1,3)dioxol-5-yl-4-pyridin-2-yl-1H-imidazol-2-yl)benzamide] results in increased expression of RABGAP1L mRNA (PMID 27188386)
- [NOG protein co-treated with Valproic Acid co-treated with dorsomorphin co-treated with 4-(5-benzo(1,3)dioxol-5-yl-4-pyridin-2-yl-1H-imidazol-2-yl)benzamide] results in increased expression of RABGGTB mRNA (PMID 27188386)
- [NOG protein co-treated with Valproic Acid co-treated with dorsomorphin co-treated with 4-(5-benzo(1,3)dioxol-5-yl-4-pyridin-2-yl-1H-imidazol-2-yl)benzamide] results in increased expression of RAC2 mRNA (PMID 27188386)
- [NOG protein co-treated with Valproic Acid co-treated with dorsomorphin co-treated with 4-(5-benzo(1,3)dioxol-5-yl-4-pyridin-2-yl-1H-imidazol-2-yl)benzamide] results in increased expression of RAD51B mRNA (PMID 27188386)
- [NOG protein co-treated with Valproic Acid co-treated with dorsomorphin co-treated with 4-(5-benzo(1,3)dioxol-5-yl-4-pyridin-2-yl-1H-imidazol-2-yl)benzamide] results in increased expression of RAD51C mRNA (PMID 27188386)
- [NOG protein co-treated with Valproic Acid co-treated with dorsomorphin co-treated with 4-(5-benzo(1,3)dioxol-5-yl-4-pyridin-2-yl-1H-imidazol-2-yl)benzamide] results in increased expression of RADX mRNA (PMID 27188386)
- [NOG protein co-treated with Valproic Acid co-treated with dorsomorphin co-treated with 4-(5-benzo(1,3)dioxol-5-yl-4-pyridin-2-yl-1H-imidazol-2-yl)benzamide] results in increased expression of RAG1 mRNA (PMID 27188386)
- [NOG protein co-treated with Valproic Acid co-treated with dorsomorphin co-treated with 4-(5-benzo(1,3)dioxol-5-yl-4-pyridin-2-yl-1H-imidazol-2-yl)benzamide] results in increased expression of RAMP1 mRNA (PMID 27188386)
- [NOG protein co-treated with Valproic Acid co-treated with dorsomorphin co-treated with 4-(5-benzo(1,3)dioxol-5-yl-4-pyridin-2-yl-1H-imidazol-2-yl)benzamide] results in increased expression of RAP1GAP mRNA (PMID 27188386)
- [NOG protein co-treated with Valproic Acid co-treated with dorsomorphin co-treated with 4-(5-benzo(1,3)dioxol-5-yl-4-pyridin-2-yl-1H-imidazol-2-yl)benzamide] results in increased expression of RAP1GDS1 mRNA (PMID 27188386)
- [NOG protein co-treated with Valproic Acid co-treated with dorsomorphin co-treated with 4-(5-benzo(1,3)dioxol-5-yl-4-pyridin-2-yl-1H-imidazol-2-yl)benzamide] results in increased expression of RARRES2 mRNA (PMID 27188386)
- [NOG protein co-treated with Valproic Acid co-treated with dorsomorphin co-treated with 4-(5-benzo(1,3)dioxol-5-yl-4-pyridin-2-yl-1H-imidazol-2-yl)benzamide] results in increased expression of RASEF mRNA (PMID 27188386)
- [NOG protein co-treated with Valproic Acid co-treated with dorsomorphin co-treated with 4-(5-benzo(1,3)dioxol-5-yl-4-pyridin-2-yl-1H-imidazol-2-yl)benzamide] results in increased expression of RASGEF1A mRNA (PMID 27188386)
- [NOG protein co-treated with Valproic Acid co-treated with dorsomorphin co-treated with 4-(5-benzo(1,3)dioxol-5-yl-4-pyridin-2-yl-1H-imidazol-2-yl)benzamide] results in increased expression of RASGRP1 mRNA (PMID 27188386)
- [NOG protein co-treated with Valproic Acid co-treated with dorsomorphin co-treated with 4-(5-benzo(1,3)dioxol-5-yl-4-pyridin-2-yl-1H-imidazol-2-yl)benzamide] results in increased expression of RASGRP2 mRNA (PMID 27188386)
